MIR223: innate immunity interactions
Curated in InnateDB. Organism: Homo sapiens.

MIR223 interacts with CEBPA (physical association; MIR223 dna). chromatin immunoprecipitation assays, promyelocyte, promyelocytic leukemia cell line, PMID 16325577; unspecified method, PMID 16325577
MIR223 interacts with CHUK (transcriptional regulation; MIR223 rna, CHUK rna). enzymatic study, epithelial cell, cervical cancer cell line, PMID 20711193
MIR223 interacts with Gzmb (transcriptional regulation; MIR223 rna, Gzmb rna). enzymatic study, epithelial cell, embryonic kidney cell line, PMID 20935160
NFIA interacts with MIR223 (physical association; MIR223 dna). chromatin immunoprecipitation assays, promyelocyte, promyelocytic leukemia cell line, PMID 16325577; unspecified method, PMID 16325577
NLRP3 interacts with MIR223 (transcriptional regulation; MIR223 rna, NLRP3 rna). enzymatic study, epithelial cell, embryonic kidney cell line, PMID 22984082; enzymatic study, epithelial cell, embryonic kidney cell line, PMID 22984081